kaempferol
Mus musculus, Comparative Toxicogenomics Database, MeSH C006552

Kaempferol results in increased expression of protein:
- Nanog, Pou5f1 (PMID 26683311)
- Adipoq (PMID 30445784)
- Bmp2 (PMID 23989061)
- Esr2 (PMID 27634370)
- H2ax (PMID 24595819)
- Hmox1 (PMID 14563492)
- Sod2 (PMID 23526725)

Kaempferol results in increased expression of mRNA:
- Bmp2, Bmp4, Col10a1, Col2a1, Runx2, Sox9 (PMID 23989061)
- Hmox1 (PMID 14563492)

Kaempferol results in decreased expression of protein:
- Acta2, Afp, Tubb3 (PMID 26683311)
- Lep, Rbp4, Tnf (PMID 30445784)

Kaempferol results in increased phosphorylation of protein:
- Chek1, Chek2 (PMID 24595819)

Kaempferol results in increased activity of protein:
- Cs (PMID 31306686)
- Nr1i2 (PMID 26238175)

Kaempferol binds to protein:
- Esr1, Esr2 (PMID 19913605)

Kaempferol results in decreased expression of mRNA:
- Akt1 (PMID 36819991)

Kaempferol results in decreased activity of protein:
- Tnf (PMID 20438634)

Interactions in context:
- kaempferol inhibits the reaction [beta-Naphthoflavone promotes the reaction [AHR protein binds to ARNT protein]] (PMID 17012224)
- kaempferol inhibits the reaction [beta-Naphthoflavone results in increased activity of [AHR protein binds to ARNT protein]] (PMID 17012224)
- kaempferol inhibits the reaction [Tetrachlorodibenzodioxin inhibits the reaction [AHR protein binds to AIP protein]] (PMID 20450880)
- kaempferol inhibits the reaction [Tetrachlorodibenzodioxin promotes the reaction [AHR protein binds to ARNT protein]] (PMID 20450880)
- kaempferol inhibits the reaction [Tetrachlorodibenzodioxin results in increased localization of AHR protein] (PMID 20450880)
- kaempferol inhibits the reaction [INS1 protein results in increased activity of AKT1 protein] (PMID 18591783)
- kaempferol inhibits the reaction [APOE affects the expression of CD44 mRNA] (PMID 22005275)
- kaempferol inhibits the reaction [APOE affects the expression of CD44 protein] (PMID 22005275)
- kaempferol inhibits the reaction [APOE affects the expression of SPP1 mRNA] (PMID 22005275)
- kaempferol inhibits the reaction [APOE affects the expression of SPP1 protein] (PMID 22005275)
- kaempferol inhibits the reaction [propacetamol results in increased expression of BAX protein] (PMID 29574133)
- kaempferol inhibits the reaction [TNFSF11 protein results in increased expression of CALCR mRNA] (PMID 16434028)
- kaempferol inhibits the reaction [propacetamol results in increased cleavage of CASP3 protein] (PMID 29574133)
- kaempferol inhibits the reaction [Rotenone results in increased cleavage of CASP3 protein] (PMID 20594614)
- kaempferol inhibits the reaction [propacetamol results in decreased activity of CAT protein] (PMID 29574133)
- kaempferol inhibits the reaction [Lipopolysaccharides results in increased secretion of CCL2 protein] (PMID 31306686)
- kaempferol inhibits the reaction [TNF protein results in increased expression of CCL2 mRNA] (PMID 16434028)
- kaempferol inhibits the reaction [TNF protein results in increased secretion of CCL2 protein] (PMID 16434028)
- kaempferol inhibits the reaction [lipopolysaccharide, Escherichia coli O111 B4 results in decreased expression of CDH5 protein] (PMID 38823539)
- kaempferol inhibits the reaction [Lipopolysaccharides results in decreased expression of CDH5 protein] (PMID 36243145)
- kaempferol inhibits the reaction [Lipopolysaccharides results in increased phosphorylation of CHUK protein] (PMID 30769083)
- kaempferol inhibits the reaction [Lipopolysaccharides results in decreased expression of CTNNB1 protein] (PMID 36243145)
- kaempferol inhibits the reaction [beta-Naphthoflavone results in increased activity of CYP1A1 protein] (PMID 20930378)
- kaempferol inhibits the reaction [beta-Naphthoflavone results in increased expression of CYP1A1 mRNA] (PMID 20930378)
- kaempferol inhibits the reaction [propacetamol results in increased expression of CYP2E1 protein] (PMID 29574133)
- ESR2 protein alternative form inhibits the reaction [kaempferol results in increased expression of ESR2 protein] (PMID 27634370)
- kaempferol inhibits the reaction [TNFSF11 protein results in increased expression of FOS mRNA] (PMID 16434028)
- kaempferol affects the reaction [propacetamol affects the expression of GCLC protein] (PMID 29574133)
- kaempferol inhibits the reaction [Ethanol results in increased activity of GPT protein] (PMID 31785310)
- kaempferol inhibits the reaction [propacetamol results in increased activity of GPT protein] (PMID 29574133)
- kaempferol inhibits the reaction [Ethanol results in decreased expression of HCAR2 protein] (PMID 31785310)
- Hemin promotes the reaction [kaempferol results in increased expression of HMOX1 protein] (PMID 14563492)
- HMOX1 protein promotes the reaction [kaempferol inhibits the reaction [Lipopolysaccharides results in increased activity of NOS2 protein]] (PMID 14563492)
- kaempferol affects the reaction [propacetamol affects the expression of HMOX1 protein] (PMID 29574133)
- kaempferol inhibits the reaction [lipopolysaccharide, Escherichia coli O111 B4 results in increased expression of IL1B mRNA] (PMID 15985724)
- kaempferol inhibits the reaction [Lipopolysaccharides results in increased expression of IL1B mRNA] (PMID 30769083)
- kaempferol inhibits the reaction [Diethylhexyl Phthalate results in increased secretion of IL33 protein] (PMID 37545493)
- kaempferol inhibits the reaction [lipopolysaccharide, Escherichia coli O111 B4 results in increased expression of IL6 protein] (PMID 38823539)
- kaempferol inhibits the reaction [Lipopolysaccharides results in increased expression of IL6 mRNA] (PMID 30769083)
- kaempferol inhibits the reaction [Lipopolysaccharides results in increased expression of IL6 protein] (PMID 30769083, 36243145)
- kaempferol inhibits the reaction [Lipopolysaccharides results in increased secretion of IL6 protein] (PMID 30769083)
- kaempferol inhibits the reaction [propacetamol results in increased expression of IL6 protein] (PMID 29574133)
- kaempferol inhibits the reaction [TNF protein results in increased secretion of IL6 protein] (PMID 16434028)
- kaempferol inhibits the reaction [INS1 protein affects the localization of SLC2A4 protein] (PMID 18591783)
- kaempferol inhibits the reaction [INS1 protein results in increased uptake of Deoxyglucose] (PMID 18591783)
- kaempferol promotes the reaction [INS1 protein results in increased uptake of Glucose] (PMID 18262572)
- kaempferol inhibits the reaction [Lipopolysaccharides results in increased expression of MAPK1 protein modified form] (PMID 15832817)
- kaempferol inhibits the reaction [propacetamol results in increased phosphorylation of MAPK1 protein] (PMID 29574133)
- kaempferol inhibits the reaction [Lipopolysaccharides results in increased expression of MAPK3 protein modified form] (PMID 15832817)
- kaempferol inhibits the reaction [propacetamol results in increased phosphorylation of MAPK3 protein] (PMID 29574133)
- kaempferol inhibits the reaction [lipopolysaccharide, Escherichia coli O111 B4 results in increased phosphorylation of MYL2 protein] (PMID 38823539)
- kaempferol affects the reaction [propacetamol affects the expression of NFE2L2 protein] (PMID 29574133)
- kaempferol inhibits the reaction [Lipopolysaccharides results in increased phosphorylation of NFKBIA protein] (PMID 36243145)
- Hemin promotes the reaction [kaempferol inhibits the reaction [Lipopolysaccharides results in increased expression of NOS2 protein]] (PMID 14563492)
- kaempferol inhibits the reaction [lipopolysaccharide, Escherichia coli O111 B4 results in increased expression of NOS2 mRNA] (PMID 19352036)
- kaempferol inhibits the reaction [Lipopolysaccharides results in increased expression of NOS2 mRNA] (PMID 11343698, 12512693, 17177504)
- kaempferol inhibits the reaction [Lipopolysaccharides results in increased expression of NOS2 protein] (PMID 12512693, 14563492, 15832817)
- PPARG protein affects the reaction [kaempferol inhibits the reaction [Lipopolysaccharides results in increased expression of NOS2 mRNA]] (PMID 11343698)
- tin protoporphyrin IX inhibits the reaction [kaempferol inhibits the reaction [Lipopolysaccharides results in increased activity of NOS2 protein]] (PMID 14563492)
- kaempferol inhibits the reaction [Ethanol results in decreased expression of OCLN protein] (PMID 31785310)
- kaempferol inhibits the reaction [lipopolysaccharide, Escherichia coli O111 B4 results in decreased expression of OCLN protein] (PMID 38823539)
- kaempferol binds to and results in increased activity of PPARG protein (PMID 11343698, 18262572, 33049310)
- kaempferol inhibits the reaction [Rosiglitazone binds to and results in increased activity of PPARG protein] (PMID 18262572)
- PPARG protein affects the reaction [kaempferol inhibits the reaction [Lipopolysaccharides results in increased expression of PTGS2 mRNA]] (PMID 11343698)
- kaempferol inhibits the reaction [Lipopolysaccharides results in increased expression of PTGES mRNA] (PMID 21341175)
- kaempferol inhibits the reaction [lipopolysaccharide, Escherichia coli O111 B4 results in increased expression of PTGS2 mRNA] (PMID 19352036)
- kaempferol inhibits the reaction [Lipopolysaccharides results in increased expression of PTGS2 mRNA] (PMID 11343698, 21341175, 30769083)
- kaempferol inhibits the reaction [Lipopolysaccharides results in increased expression of PTGS2 protein] (PMID 31306686)
- kaempferol inhibits the reaction [Lipopolysaccharides affects the localization of and results in increased activity of RELA protein] (PMID 18274639)
- kaempferol inhibits the reaction [Lipopolysaccharides affects the localization of RELA protein] (PMID 30769083)
- kaempferol inhibits the reaction [Lipopolysaccharides results in increased phosphorylation of RELA protein] (PMID 36243145)
- kaempferol inhibits the reaction [TNF protein results in increased localization of RELA protein] (PMID 16434028)
- kaempferol inhibits the reaction [propacetamol results in increased expression of RIPK1 protein] (PMID 29574133)
- kaempferol inhibits the reaction [lipopolysaccharide, Escherichia coli O111 B4 results in decreased expression of S1PR1 protein] (PMID 38823539)
- kaempferol inhibits the reaction [Ethanol results in decreased expression of SLC5A8 protein] (PMID 31785310)
- Fulvestrant inhibits the reaction [kaempferol results in increased expression of SOD2 protein] (PMID 23526725)
- SOD2 protein affects the susceptibility to kaempferol (PMID 23526725)
- kaempferol inhibits the reaction [lipopolysaccharide, Escherichia coli O111 B4 results in decreased expression of SPHK1 protein] (PMID 38823539)
- kaempferol inhibits the reaction [Lipopolysaccharides affects the expression of SPHK1 protein] (PMID 36243145)
- kaempferol inhibits the reaction [Lipopolysaccharides results in increased expression of SPHK1 protein] (PMID 36243145)
- kaempferol inhibits the reaction [Lipopolysaccharides affects the localization of and results in increased activity of STAT1 protein alternative form] (PMID 18274639)
- kaempferol inhibits the reaction [Ethanol results in decreased expression of TJP1 protein] (PMID 31785310)
- kaempferol inhibits the reaction [lipopolysaccharide, Escherichia coli O111 B4 results in decreased expression of TJP1 protein] (PMID 38823539)
- kaempferol inhibits the reaction [lipopolysaccharide, Escherichia coli O111 B4 results in increased expression of TNF mRNA] (PMID 15985724)
- kaempferol inhibits the reaction [lipopolysaccharide, Escherichia coli O111 B4 results in increased expression of TNF protein] (PMID 38823539)
- kaempferol inhibits the reaction [Lipopolysaccharides results in increased expression of TNF mRNA] (PMID 30769083)
- kaempferol inhibits the reaction [Lipopolysaccharides results in increased expression of TNF protein] (PMID 30769083, 36243145)
- kaempferol inhibits the reaction [Lipopolysaccharides results in increased secretion of TNF protein] (PMID 16934226, 30769083, 31306686)
- kaempferol inhibits the reaction [propacetamol results in increased expression of TNF protein] (PMID 29574133)
- kaempferol inhibits the reaction [TNFSF11 protein results in increased expression of TNFRSF11A mRNA] (PMID 16434028)
- kaempferol inhibits the reaction [propacetamol results in decreased expression of UGT1A1 protein] (PMID 29574133)

Effects on cell and tissue processes:
- kaempferol inhibits the reaction [teleocidins results in increased activation of protein kinase C activity], in Skin (PMID 3089985)
- kaempferol inhibits the reaction [Rotenone results in increased apoptotic process], in Embryo, Mammalian, Cerebral Cortex, Neurons, Cells, Cultured (PMID 20594614)
- kaempferol results in increased apoptotic process, in Embryo, Mammalian, Stem Cells, Cell Line (PMID 26683311)
- kaempferol results in increased BMP signaling pathway, in Cell Line, Tumor (PMID 23989061)
- [kaempferol results in increased BMP signaling pathway] which results in increased cartilage development, in Cell Line, Tumor (PMID 23989061)
- kaempferol inhibits the reaction [erastin results in increased calcium ion import], in Hippocampus, Cell Line, Intracellular Space (PMID 31299294)
- kaempferol inhibits the reaction [Glutamic Acid results in increased calcium ion import], in Hippocampus, Cell Line, Intracellular Space (PMID 31299294)
- kaempferol results in increased cartilage development, in Cell Line, Tumor (PMID 23989061)
- [kaempferol results in increased MAPK cascade] which results in increased cartilage development, in Cell Line, Tumor (PMID 23989061)
- kaempferol inhibits the reaction [erastin results in increased cell death], in Hippocampus, Cell Line (PMID 31299294)
- kaempferol inhibits the reaction [Glutamic Acid results in increased cell death], in Hippocampus, Cell Line (PMID 31299294)
- Fulvestrant inhibits the reaction [kaempferol inhibits the reaction [Hydrogen Peroxide affects cell death in response to hydrogen peroxide]], in Myoblasts, Cell Line (PMID 23526725)
- kaempferol inhibits the reaction [Hydrogen Peroxide affects cell death in response to hydrogen peroxide], in Myoblasts, Cell Line (PMID 23526725)
- SOD2 protein affects the reaction [kaempferol inhibits the reaction [Hydrogen Peroxide affects cell death in response to hydrogen peroxide]], in Myoblasts, Cell Line (PMID 23526725)
- kaempferol results in decreased cell population proliferation, in Embryo, Mammalian, Stem Cells, Cell Line (PMID 26683311)
- kaempferol results in decreased cellular metabolic process, in 3T3-L1 Cells, Adipocytes (PMID 30445784)
- kaempferol inhibits the reaction [Lipopolysaccharides affects cellular nitric oxide homeostasis], in Macrophages, Cell Line, Tumor (PMID 36243145)
- kaempferol inhibits the reaction [propacetamol results in increased cellular response to DNA damage stimulus], in Liver (PMID 29574133)
- kaempferol inhibits the reaction [[lipopolysaccharide, Escherichia coli O111 B4 results in increased detection of oxidative stress] which results in increased abundance of Malondialdehyde], in Lung (PMID 38823539)
- kaempferol results in increased DNA damage checkpoint signaling, in Cell Line, Tumor (PMID 24595819)
- kaempferol inhibits the reaction [[lipopolysaccharide, Escherichia coli O111 B4 results in decreased endothelial cell-cell adhesion] which results in increased uptake of Evans Blue], in Lung (PMID 38823539)
- kaempferol inhibits the reaction [INS protein results in increased establishment of protein localization to plasma membrane], in 3T3-L1 Cells (PMID 30591588)
- kaempferol inhibits the reaction [[INS protein results in increased establishment of protein localization to plasma membrane] which affects the localization of SLC2A4 protein], in 3T3-L1 Cells (PMID 30591588)
- kaempferol inhibits the reaction [propacetamol results in decreased glutathione biosynthetic process], in Liver (PMID 29574133)
- kaempferol inhibits the reaction [propacetamol results in decreased glutathione peroxidase activity], in Liver (PMID 29574133)
- kaempferol inhibits the reaction [Ethanol results in increased L-aspartate:2-oxoglutarate aminotransferase activity], in Plasma (PMID 31785310)
- kaempferol inhibits the reaction [propacetamol results in increased L-aspartate:2-oxoglutarate aminotransferase activity], in Liver (PMID 29574133)
- kaempferol inhibits the reaction [lipopolysaccharide, Escherichia coli O111 B4 results in increased leukocyte migration involved in inflammatory response], in Lung (PMID 38823539)
- kaempferol inhibits the reaction [Lipopolysaccharides results in increased leukocyte migration involved in inflammatory response], in Lung (PMID 30769083)
- kaempferol results in decreased lipid biosynthetic process, in 3T3-L1 Cells, Adipocytes (PMID 31306686)
- kaempferol inhibits the reaction [propacetamol results in increased lipid catabolic process], in Liver (PMID 29574133)
- kaempferol results in increased lipid droplet formation, in 3T3-L1 Cells, Adipocytes (PMID 30445784)
- 2-(2-amino-3-methoxyphenyl)-4H-1-benzopyran-4-one inhibits the reaction [kaempferol results in increased MAPK cascade], in Cell Line, Tumor (PMID 23989061)
- kaempferol results in increased MAPK cascade, in Cell Line, Tumor (PMID 23989061)
- kaempferol inhibits the reaction [Rotenone results in decreased mitochondrion organization], in Embryo, Mammalian, Cerebral Cortex, Neurons, Cells, Cultured (PMID 20594614)
- Fulvestrant inhibits the reaction [kaempferol affects negative regulation of cell population proliferation], in Myoblasts, Cell Line (PMID 23526725)
- kaempferol affects negative regulation of cell population proliferation, in Myoblasts, Cell Line (PMID 23526725)
- kaempferol results in increased negative regulation of mitotic cell cycle, in Embryo, Mammalian, Stem Cells, Cell Line (PMID 26683311)
- kaempferol inhibits the reaction [Lipopolysaccharides results in increased negative regulation of superoxide dismutase activity], in Lung (PMID 36243145)
- kaempferol inhibits the reaction [Lipopolysaccharides results in increased nitric oxide biosynthetic process], in Macrophages, Cell Line, Tumor (PMID 23256447)
- kaempferol inhibits the reaction [Lipopolysaccharides results in increased nitric oxide biosynthetic process], in RAW 264.7 Cells, Macrophages (PMID 31306686)
- kaempferol inhibits the reaction [[Diethylhexyl Phthalate results in increased positive regulation of cytokine production involved in inflammatory response] which results in increased secretion of IL33 protein], in Lung (PMID 37545493)
- kaempferol inhibits the reaction [Lipopolysaccharides results in increased positive regulation of DNA-binding transcription factor activity], in RAW 264.7 Cells (PMID 15832817)
- kaempferol inhibits the reaction [Lipopolysaccharides results in increased positive regulation of inflammatory response], in Lung (PMID 36243145)
- kaempferol inhibits the reaction [lipopolysaccharide, E coli O55-B5 results in increased positive regulation of nitric oxide biosynthetic process], in RAW 264.7 Cells (PMID 18448292)
- kaempferol inhibits the reaction [Lipopolysaccharides results in increased positive regulation of nitric oxide biosynthetic process], in RAW 264.7 Cells (PMID 15832817)
- kaempferol inhibits the reaction [[Lipopolysaccharides results in increased positive regulation of nitric oxide biosynthetic process] which results in increased abundance of Nitrogen Oxides], in RAW 264.7 Cells (PMID 15832817)
- kaempferol inhibits the reaction [Lipopolysaccharides results in increased positive regulation of response to oxidative stress], in Lung (PMID 36243145)
- kaempferol inhibits the reaction [Lipopolysaccharides results in increased prostaglandin biosynthetic process], in Macrophages, Cell Line (PMID 21341175)
- kaempferol inhibits the reaction [[Lipopolysaccharides results in increased prostaglandin biosynthetic process] which results in increased abundance of Dinoprostone], in RAW 264.7 Cells, Macrophages (PMID 31306686)
- kaempferol inhibits the reaction [propacetamol results in increased protein oxidation], in Liver (PMID 29574133)
- kaempferol inhibits the reaction [erastin results in increased reactive oxygen species biosynthetic process], in Hippocampus, Cell Line, Intracellular Space (PMID 31299294)
- kaempferol inhibits the reaction [Glutamic Acid results in increased reactive oxygen species biosynthetic process], in Hippocampus, Cell Line, Intracellular Space (PMID 31299294)
- kaempferol inhibits the reaction [Hydrogen Peroxide results in increased reactive oxygen species biosynthetic process], in RAW 264.7 Cells, Macrophages, Intracellular Space (PMID 31306686)
- kaempferol inhibits the reaction [Lipopolysaccharides results in increased reactive oxygen species biosynthetic process], in RAW 264.7 Cells, Macrophages, Intracellular Space (PMID 31306686)
- kaempferol inhibits the reaction [propacetamol results in increased reactive oxygen species biosynthetic process], in Liver (PMID 29574133)
- kaempferol results in increased regulation of alkaline phosphatase activity, in Cell Line, Tumor (PMID 23989061)
- kaempferol inhibits the reaction [[Lipopolysaccharides affects regulation of establishment of endothelial barrier] which results in increased abundance of Evans Blue], in Lung (PMID 36243145)
- kaempferol inhibits the reaction [Rotenone affects regulation of mitochondrial membrane potential], in Embryo, Mammalian, Cerebral Cortex, Neurons, Cells, Cultured (PMID 20594614)
- kaempferol inhibits the reaction [Lipopolysaccharides affects regulation of prostaglandin biosynthetic process], in Macrophages, Cell Line, Tumor (PMID 23256447)
- kaempferol affects stem cell differentiation, in Embryo, Mammalian, Stem Cells, Cell Line (PMID 26683311)
- kaempferol inhibits the reaction [erastin results in increased superoxide anion generation], in Hippocampus, Cell Line, Mitochondria (PMID 31299294)
- kaempferol inhibits the reaction [Glutamic Acid results in increased superoxide anion generation], in Hippocampus, Cell Line, Mitochondria (PMID 31299294)
- kaempferol results in increased superoxide anion generation, in Embryo, Mammalian, Stem Cells, Cell Line, Mitochondria (PMID 26683311)
- kaempferol inhibits the reaction [lipopolysaccharide, Escherichia coli O111 B4 results in decreased superoxide dismutase activity], in Lung (PMID 38823539)
- kaempferol inhibits the reaction [propacetamol results in decreased superoxide dismutase activity], in Liver (PMID 29574133)
